alginate biosynthesis (BRENDA pathway; reactions matched in BKMS-react)

- GDP-mannose 6-dehydrogenase (EC 1.1.1.132): GDP-D-mannose + 2 NAD+ + H2O = GDP-D-mannuronate + 2 NADH + 2 H+
   note: natural substrates
   ids: KEGG R00880; MetaCyc GDP-MANNOSE-6-DEHYDROGENASE-RXN; BRENDA BR29199
- mannuronan 5-epimerase (EC 5.1.3.37): [mannuronan]-beta-D-mannuronate = [alginate]-alpha-L-guluronate
   note: natural substrates
   ids: BRENDA BR51540
- mannuronan synthase (EC 2.4.1.33): GDP-alpha-D-mannuronate + [(1->4)-beta-D-mannuronosyl]n = GDP + [(1->4)-beta-D-mannuronosyl]n+1
   note: natural substrates, generic
   ids: BRENDA BR44214
Gene names in square brackets are Swiss-Prot proteins with that EC number.